Drug: Sargramostim (USP/INN)
KEGG drug D05803
Also called: Sargramostim (genetical recombination) (JAN); Leukine (TN); Sargmalin (TN)

[Efficacy]
* Antineutropenic, Hematopoietic stimulant, Granulocyte-macrophage colony stimulating factor (GM-CSF)

[Diseases]
* Acute myelogenous leukemia

[Targets]
* CSF2RA (GMCSFR, CD116)

[Pathways of the targets]
* Cytokine-cytokine receptor interaction (hsa04060)
* JAK-STAT signaling pathway (hsa04630)
* Hematopoietic cell lineage (hsa04640)
* Pathways in cancer (hsa05200)

[Class]
* Immunological agent
* DG01753  Colony stimulating factor
* DG01782  Granulocyte macrophage colony-stimulating factors (GM-CSF)

[Classification]
* Anatomical Therapeutic Chemical (ATC) classification > L ANTINEOPLASTIC AND IMMUNOMODULATING AGENTS > L03 IMMUNOSTIMULANTS > L03A IMMUNOSTIMULANTS > L03AA Colony stimulating factors > L03AA09 Sargramostim
* USP drug classification > Immunological Agents > Immunostimulants > Colony-stimulating Factors > Sargramostim
* Therapeutic category of drugs in Japan > 2  Agents affecting individual organs > 22  Respiratory organ agents > 229  Miscellaneous > 2290  Miscellaneous
* Drug groups > Immunological agent > DG01753  Colony stimulating factor > DG01782  Granulocyte macrophage colony-stimulating factors (GM-CSF)
* Drug classes > Immunological agent > DG01753  Colony stimulating factor
* Target-based classification of drugs > Cytokines and receptors > Cytokine receptors > CSF and other factor receptors > CSF2RA (GMCSFR, CD116)
* New drug approvals in Japan [br08318.html] > Drugs with new active ingredients
* New drug approvals in the USA, Europe and Japan [br08328.html] > Approval dates by FDA, EMA and PMDA

[Comment]
* Recombinant GM-CSF
* Therapeutic category: 2290
* ATC code: L03AA09
* Product: D05803<JP/US>

[Cross-references]
* CAS: 123774-72-1
* PubChem: 47207464
